Metabolic pathways of arachidonic acid
GPCRs in context: sexual dimorphism in the cardiovascular system. Margaret A Mouat, et al. Br J Pharmacol. 2018 Nov;175(21):4047-4059. PMC6177612, F3

Metabolic pathways of arachidonic acid. COX‐1/2 metabolism of arachidonic acid produces bioactive eicosanoid hormones; PGI2, TXA2, PGE2, PGD2 and PGF2α. These prostanoids then act at nine cognate GPCRs: IP, TP, EP1–4, DP1,2 and FP receptors. Actions of CYP450 enzymes on arachidonic acid produce 20‐HETE and EETs, which may act through GPCRs. The final metabolic pathway of arachidonic acid produces leukotrienes and lipoxins via lipoxygenase activity, which are not discussed in this review.

Automatic matches of the figure's words to Homo sapiens gene names (unchecked): MT-CO1, PGD, PGF
